Levobunolol Action Pathway
Source: PathBank, through Pathway Commons. Organism: Homo sapiens.
These relations were computed from reaction records, so a cited paper may support only one of the underlying steps.

Binary relations derived from the pathway's reactions:
Each of ABCC8, ABCC9, KCNA5, KCND3, KCNE1, KCNE2, KCNH2, KCNIP2, KCNJ11, KCNJ2, KCNJ3, KCNJ4, KCNJ5, KCNJ8, KCNK1, KCNQ1 catalyses a step that precedes the step catalysed by ATP1A1, ATP1A2, ATP1A3, ATP1A4, ATP1B1, ATP1B2, ATP1B3, FXYD2 [PMID 2430951, 2477373, 2559024, 2838329, 8798450, 8918259 and 64 more]; HCN4.
Each of ALG10B, SNTA1, SNTB1, SNTB2 catalyses a step that precedes the step catalysed by ATP1A1, ATP1A2, ATP1A3, ATP1A4, ATP1B1, ATP1B2, ATP1B3, FXYD2, HCN4.
Each of ATP1A1, ATP1A2, ATP1A3, ATP1A4, ATP1B1, ATP1B2, ATP1B3, FXYD2 catalyses a step that precedes the step catalysed by ABCC8, ABCC9, KCNA5, KCND3, KCNE1, KCNE2, KCNH2, KCNIP2, KCNJ11, KCNJ2, KCNJ3, KCNJ4, KCNJ5, KCNJ8, KCNK1, KCNQ1 [PMID 2430951, 2477373, 2559024, 2838329, 8798450, 8918259 and 64 more]; ALG10B, SNTA1, SNTB1, SNTB2; DLG1, SCN5A, SCNN1A, SCNN1B, SCNN1D, SCNN1G [PMID 1309946, 1325650, 2430951, 2477373, 2559024, 2838329 and 51 more]; SLC8A1 [PMID 1374913, 2430951, 2477373, 2559024, 2838329, 8021246 and 12 more].
Each of CACNA1C, CACNA2D2, CACNB1, TRPV5 catalyses a step that precedes the step catalysed by RYR2; SLC8A1 [PMID 1309948, 1374913, 2457808, 2844759, 5961668, 6218823 and 54 more].
Each of CACNA1G, CACNA1H catalyses a step that precedes the step catalysed by RYR2, SLC8A1.
Each of DLG1, SCN5A, SCNN1A, SCNN1B, SCNN1D, SCNN1G catalyses a step that precedes the step catalysed by ATP1A1, ATP1A2, ATP1A3, ATP1A4, ATP1B1, ATP1B2, ATP1B3, FXYD2 [PMID 1309946, 1325650, 2430951, 2477373, 2559024, 2838329 and 51 more]; HCN4.
HCN4 catalyses a step that precedes the step catalysed by ABCC8, ALG10B, DLG1, KCNA5, KCND3, KCNE1, KCNE2, KCNH2, KCNIP2, KCNJ2, KCNJ3, KCNJ4, KCNJ5, KCNJ8, KCNK1, KCNQ1, SCN5A, SCNN1A, SCNN1B, SCNN1D, SCNN1G, SLC8A1, SNTA1, SNTB1, SNTB2; ABCC9, KCNJ11 [PMID 9023774, 9230439, 9452476, 9831708, 10025409, 10219239 and 55 more].
SLC8A1 catalyses a step that precedes the step catalysed by ATP1A1, ATP1A2, ATP1A3, ATP1A4, ATP1B1, ATP1B2, ATP1B3, FXYD2 [PMID 1374913, 2430951, 2477373, 2559024, 2838329, 8021246 and 12 more]; CACNA1C, CACNA2D2, CACNB1, TRPV5 [PMID 1309948, 1374913, 2457808, 2844759, 5961668, 6218823 and 54 more]; CACNA1G, CACNA1H, HCN4.
Each of ABCC8, ABCC9, KCNA5, KCND3, KCNE1, KCNE2, KCNH2, KCNIP2, KCNJ11, KCNJ2, KCNJ3, KCNJ4, KCNJ5, KCNJ8, KCNK1, KCNQ1 controls transport of the chemical potassium(1+) [PMID 9023774, 9230439, 9452476, 9831708, 10025409, 10219239 and 51 more].
Each of ALG10B, DLG1 controls transport of the chemical potassium(1+).
Each of ATP1A1, ATP1A2, ATP1A3, ATP1A4, ATP1B1, ATP1B2, ATP1B3 controls transport of the chemical sodium(1+) [PMID 2430951, 2477373, 2559024, 2838329, 8798450, 8918259 and 7 more]; potassium(1+) [PMID 2430951, 2477373, 2559024, 2838329, 8798450, 8833915 and 10 more].
Each of CACNA1C, CACNA2D2 controls transport of the chemical calcium(2+) [PMID 1309948, 2457808, 2844759, 5961668, 6218823, 7641683 and 63 more].
Each of CACNA1G, CACNA1H controls transport of the chemical calcium(2+).
Each of CACNB1, TRPV5 controls transport of the chemical calcium(2+) [PMID 1309948, 2457808, 2844759, 5961668, 6218823, 8107964 and 49 more].
FXYD2 controls transport of the chemical potassium(1+), sodium(1+) [PMID 2430951, 2477373, 2559024, 2838329, 8798450, 8918259 and 7 more].
HCN4 controls transport of the chemical sodium(1+); potassium(1+) [PMID 9023774, 9230439, 9452476, 9831708, 10025409, 10219239 and 51 more].
RYR2 controls transport of the chemical calcium(2+) [PMID 2298749, 2321095, 2536303, 7588753, 8809036, 9395096 and 10 more].
Each of SCN5A, SCNN1A, SCNN1B, SCNN1D, SCNN1G controls transport of the chemical sodium(1+) [PMID 1309946, 1325650, 7720699, 8626462, 8987816, 9037075 and 38 more].
SLC8A1 controls transport of the chemical calcium(2+), sodium(1+) [PMID 1374913, 8021246, 12406570, 20298697, 26421717].
Each of SNTA1, SNTB1, SNTB2 controls transport of the chemical sodium(1+).
Found in complexes with one another: ATP1A1, ATP1A2, ATP1A3, ATP1A4, ATP1B1, ATP1B2, ATP1B3, FXYD2 [PMID 14681455, 18075585, 19542013, 21228272, 25772291, 35803952 and 1 more].
Found in complexes with one another: ABCC8, ABCC9, KCNJ11, KCNJ8 [PMID 9182806, 9382894, 9488482, 9831708, 10194514, 14681455 and 6 more].
Found in complexes with one another: SCN5A, SNTA1, SNTB1, SNTB2 [PMID 14681455, 19899002, 29068540].
Found in complexes with one another: ALG10B, KCNE2, KCNH2 [PMID 10219239, 14681455].
Found in complexes with one another: CACNA1C, CACNA2D2, CACNB1.
Found in complexes with one another: CACNA1G, CACNA1H.
Found in complexes with one another: DLG1, KCNA5.
Found in complexes with one another: KCND3, KCNIP2.
Found in complexes with one another: KCNE1, KCNQ1 [PMID 12623297, 14681455, 20974964, 25037568].
Found in complexes with one another: KCNJ2, KCNJ4.
Found in complexes with one another: KCNJ3, KCNJ5 [PMID 9478984, 9765280, 14681455].
Found in complexes with one another: TPM1, TPM2.

Genes (45): ABCC8, ABCC9, ALG10B, ATP1A1, ATP1A2, ATP1A3, ATP1A4, ATP1B1, ATP1B2, ATP1B3, CACNA1C, CACNA1G, CACNA1H, CACNA2D2, CACNB1, DLG1, FXYD2, HCN4, KCNA5, KCND3, KCNE1, KCNE2, KCNH2, KCNIP2, KCNJ11, KCNJ2, KCNJ3, KCNJ4, KCNJ5, KCNJ8, KCNK1, KCNQ1, RYR2, SCN5A, SCNN1A, SCNN1B, SCNN1D, SCNN1G, SLC8A1, SNTA1, SNTB1, SNTB2, TPM1, TPM2, TRPV5
Small molecules (3): calcium(2+); potassium(1+); sodium(1+)